Regulon: T-box(Val) regulon
Species: Streptococcus gordonii str. Challis substr. CH1
Database: RegPrecise 3
Biological process: Amino acid metabolism
Effector: Val-tRNA
Regulator family: RF00230
Regulog: T-box(Val) - Streptococcaceae
Regulator type: RNA regulatory element
Size: 3 genes in 1 operons
Method: comparative genomics reconstruction; positions are relative to the first gene's start codon

Regulated operons:
- SGO_0637-SGO_0638-valS. Element: TATGTTCATCAGAGG... at -314 (score 51.7). Genes: SGO_0637: Ribosomal-protein-serine acetyltransferase (EC 2.3.1.-); SGO_0638: hypothetical protein; valS (SGO_0639): Valyl-tRNA synthetase (EC 6.1.1.9).
